Pathway figure: Targeted signalling pathway involved in endothelial cells (ECs) activation and vascular smooth muscle cells (VSMCs) proliferation and migration during intimal hyperplasia
Paper: The Effects of Pro-Inflammatory and Anti-Inflammatory Agents for the Suppression of Intimal Hyperplasia: An Evidence-Based Review. Rohaina Che Man, et al. Int J Environ Res Public Health. 2020 Nov;17(21):7825. PMC7672569, F2
Candidate Homo sapiens genes, from OCR of the figure and alias matching: VEGFA, SRC, PDK1, RHOA, PGR, CA1

Caption: Targeted signalling pathway involved in endothelial cells (ECs) activation and vascular smooth muscle cells (VSMCs) proliferation and migration during intimal hyperplasia. The binding of vascular endothelial growth factor A (VEGFA) to its receptor VEGFR2 on ECs activates the PI3K pathway. Activated PDK1 phosphorylates Akt at Thr308 then phosphorylates eNOS at Ser1177 activating eNOS. VEGFA aslo activates the PLCγ pathway which increase Ca2+ concentration and activates eNOS via calmodulin (CaM). The binding of VEGFA also activates Src kinase which then activates eNOS through two mechanisms: (1) phosphorylation of Tyr83 on eNOS; (2) phosphorylation of heat shock protein 90 (HSP90) at Tyr300. Those phosphorylation causes the binding of HSP90 to eNOS and activates NO synthesis. Activated eNOS converts L-arginine in the presence of oxygen to L-citrulline and diffusible signalling molecule NO. NO secreted by ECs inhibits platelet aggregation to avoid thrombosis. NO diffuses into vessel walls, causing arterial vessels to relax and increase blood flow. The binding of agonist to G-protein–coupled receptors (GPCR) induces activation of Rho-kinase activity via GEF activation. The activity of RhoA is controlled by the guanine nucleotide exchange factors (GEFs) that catalyse the exchange of GDP for GTP. Rho-kinase activity is enhanced by binding to the active GTP-bound RhoA. However, this mechanism is negatively regulating eNOS activation for NO production. Diffused NO binds to its intracellular receptor soluble GC (sGC) which produces cGMP from GTP. The increase in intracellular cGMP concentration bind to cGMP-dependent protein kinases (PKGs) and cGMP-gated ion channels results the increase of Ca2+ and relaxation of smooth muscle.
